Reaction: NADH + S-Formyl-8-thiooctanoate = S-(Hydroxymethyl)-8-thiooctanoate + NAD(+)
Not balanced or not checked.
Compounds:
- NADH (MNXM10; chebi:57945), C21H27N7O14P2, charge -2, SMILES NC(=O)C1=CN([C@@H]2O[C@H](COP(=O)([O-])OP(=O)([O-])OC[C@H]3O[C@@H](N4C=NC5=C4N=CN=C5N)[C@H](O)[C@@H]3O)[C@@H](O)[C@H]2O)C=CC1
- S-Formyl-8-thiooctanoate (MNXM169064; sabiorkM:25396)
- S-(Hydroxymethyl)-8-thiooctanoate (MNXM169040; sabiorkM:25416)
- NAD(+) (MNXM8; chebi:57540), C21H26N7O14P2, charge -1, SMILES NC(=O)C1=CC=C[N+]([C@@H]2O[C@H](COP(=O)([O-])OP(=O)([O-])OC[C@H]3O[C@@H](N4C=NC5=C4N=CN=C5N)[C@H](O)[C@@H]3O)[C@@H](O)[C@H]2O)=C1

The same reaction in each source database:
- SABIO-RK: NAD+ + S-(Hydroxymethyl)-8-thiooctanoate = NADH + H+ + S-Formyl-8-thiooctanoate

Names: S-(hydroxymethyl)glutathione dehydrogenase
EC numbers: 1.1.1.284 (S-(hydroxymethyl)glutathione dehydrogenase)
Source identifiers: SABIO-RK 10489
MetaNetX MNXR129764
